Organism: Homo sapiens

Ligands in cell-cell communication lists:
BMP7 (Bone morphogenetic protein 7): listed by NicheNet v1; predicted

Receptor: TRIM27
Protein name: Zinc finger protein RFP